Schematic illustration for the synthesis of N-doped 3-dimensional carbon nanotube networks
Linear-Polyethyleneimine-Templated Synthesis of N-Doped Carbon Nanonet Flakes for High-performance Supercapacitor Electrodes. Dengchao Xia, et al. Nanomaterials (Basel). 2019 Sep;9(9):1225. PMC6780425, Figure 1

Schematic illustration for the synthesis of N-doped 3-dimensional carbon nanotube networks. (a) Linear polyethyleneimine (PEI) template, (b) deposition of SiO2 layer on PEI surface to form the PEI@SiO2 sample, (c) coating of RF onto the PEI@SiO2 structure to form the PEI@SiO2@RF sample, and (d) the formation of N-doped carbon nanonet flakes (NCNFs) and the demonstration of electron and ion transport pathway in carbon nanonet flakes (CNFs).
